Serine, glycine and threonine biosynthesis in an organism that the file does not name
Subsystem of OptFlux repository model iMA871, a genome-scale metabolic model of an organism that the file does not name. It holds 9 reactions and 16 genes.

reaction | equation | compartment | EC | gene rule | PMID
Homoserine kinase | L-Homoserine_C4H9NO3 + ATP_C10H16N5O13P3 => O-Phospho-L-homoserine_C4H10NO6P + ADP_C10H15N5O10P2 | cytoplasm | 2.7.1.39 | g214104 | -
Threonine synthase | H2O_H2O + O-Phospho-L-homoserine_C4H10NO6P => Orthophosphate_H3O4P + L-Threonine_C4H9NO3 | cytoplasm | 4.2.3.1 | g183233 | -
Threonine dehydrogenase | H2O_H2O + NAD(+)_C21H27N7O14P2 + L-Threonine_C4H9NO3 => NADH_C21H29N7O14P2 + Glycine_C2H5NO2 + Acetate_C2H4O2 | cytoplasm | 1.1.1.103 | g189384 | -
Aminomethyltransferase (2.1.2.10, 1.4.4.2 and 1.8.1.4 lumped) | Tetrahydrofolate_C19H23N7O6 + Glycine_C2H5NO2 + NAD(+)_C21H27N7O14P2 => 5,10-Methylenetetrahydrofolate_C20H23N7O6 + NADH_C21H29N7O14P2 + NH3_H3N + CO2_CO2 | cytoplasm | 2.1.2.10 | g210951 or g122951 | -
Glycine hydroxymethyltransferase/serine hydroxymethyltransferase | Tetrahydrofolate_C19H23N7O6 + L-Serine_C3H7NO3 <=> 5,10-Methylenetetrahydrofolate_C20H23N7O6 + H2O_H2O + Glycine_C2H5NO2 | cytoplasm | 2.1.2.1 | g211700 or g56462 | -
Threonine aldolase | Acetaldehyde_C2H4O + Glycine_C2H5NO2 => L-Threonine_C4H9NO3 | cytoplasm | 4.1.2.5 | ((g40551 or g194373) or g45688) or g56260 | -
Phosphoserine phosphatase | H2O_H2O + 3-Phosphoserine => Orthophosphate_H3O4P + L-Serine_C3H7NO3 | cytoplasm | 3.1.3.3 | g179814 | -
Phosphoglycerate dehydrogenase | NAD(+)_C21H27N7O14P2 + 3-Phospho-D-glycerate_C3H7O7P => NADH_C21H29N7O14P2 + 3-Phosphonooxypyruvate_C3H5O7P | cytoplasm | 1.1.1.95 | (g38797 or g128882) or g57311 | -
Phosphoserine transaminase | L-Glutamate_C5H9NO4 + 3-Phosphonooxypyruvate_C3H5O7P => 2-Oxoglutarate_C5H6O5 + 3-Phosphoserine | cytoplasm | 2.6.1.52 | g206447 | -

Genes: g183233, g210951, g122951, g214104, g179814, g211700, g56462, g38797, g128882, g57311, g206447, g40551, g194373, g45688, g56260, g189384